SBML model, repository sybila/casq-fork: aeon_models model_map3 (part 5 of 5)

Organism: Homo sapiens

Created by CaSQ 1.3.1

- RAF1_phosphorylated_phosphorylated_phosphorylated_phosphorylated_phosphorylated_phosphorylated_phosphorylated_phosphorylated: level 1 if sa242 = 1 or sa679 = 1 and sa682 = 1; otherwise 0
   inputs: c-RAF / RAF1 (activates), RAF1_phosphorylated_phosphorylated_phosphorylated_phosphorylated_phosphorylated (activates), S/T kinase(s)_unknown (activates)
   Gastrin_Raf-1 PMID: 7794806 Rat-1 fibroblast gastrin activates Raf-1 kinase and MAPK independent of PKC c-Raf1 activation PMID: 11237210 PMID: 15153424
- RAF1_phosphorylated_phosphorylated_phosphorylated_phosphorylated_phosphorylated_phosphorylated_phosphorylated_phosphorylated_phosphorylated: level 1 if sa686 = 1 and csa21 = 1; otherwise 0
   inputs: RAF1_phosphorylated_phosphorylated_phosphorylated_phosphorylated_phosphorylated_phosphorylated_phosphorylated_phosphorylated (activates), AKT1-PIP3_complex_CELL (activates)
   c-Raf1 activation PMID: 11237210 PMID: 10576742 Phosphorylation of c-Raf-1 at S259 by AKT makes c-Raf-1 inactive.
- 14-3-3_br_beta_ / _alpha_: level 1 if csa60 = 1 and csa78 = 1; otherwise 0
   inputs: c-RAF/14-3-3 complex_complex (activates), HRAS-GTP_complex (activates)
   c-Raf-1 activation PMID: 9069260 PMID: 11237210
- MMP7_rna: level 1 if sa197 = 1 or sa637 = 1 or sa338 = 1; otherwise 0
   inputs: SNAI1_phosphorylated (activates), _beta_-catenin_phosphorylated_NUCLEUS (activates), JUN_phosphorylated_phosphorylated (activates)
   CCK2R_beta-catenin/SNAIL_MMP-7 PMID: 20637111 cell type: AGS-E Increase in snail expression and beta catenin nuclear translocation collectively mediate migratory response by gastrin CCK2R_c-Jun_MMP-7 cell type:AGS-E PMID: 20150185 Gastrin induces MMP-7 transcriptional activity by MLK-3, JNK1 and c-Jun pathway
- MMP9_rna: level 1 if csa34 = 1 and sa821 = 0; otherwise 0
   inputs: AP1 (FOS+JUN)_complex (activates), MEN1 (inhibits)
   CCK2R_AP-1_MMP-9 PMID: 11971760 cell type: AGS-G
- CCND1_rna: level 1 if (csa35 = 1 or sa139 = 1 or sa332 = 1) and sa441 = 0; otherwise 0
   inputs: _beta_-catenin/TCF-4_complex (activates), PAK1_phosphorylated (activates), CREB1_phosphorylated (activates), ICER (inhibits)
   CCK2R_Cyclin D1 PMID:15116100 cell type:AGS-E Gastrin mediated CyclinD1 transcription is via Beta-catenin/TCF4 and CREB pathways. CCK2R_Beta-catenin/TCF4_Cyclin D1 PMID: 17167838 cell type:Colo320WT Gastrin activates beta catenin/TCF-4 signalling cyclin D1 overexpression CCK2R_ICER_Cyclin D1 PMID: 17185632 cell type: AR42J PMID: 18515095
- MYC_rna: level 1 if csa35 = 1; otherwise 0
   inputs: _beta_-catenin/TCF-4_complex (activates)
   Gastrin_Beta-catenin/TCF4 PMID: 17167838 cell type:Colo320WT Gastrin activates beta catenin/TCF-4 signalling and c-Myc overexpression PMID: 18515095
- HDC_rna: level 1 if (sa346 = 1 or sa916 = 1 or sa918 = 1 or sa917 = 1) and sa919 = 0; otherwise 0
   inputs: SP1_phosphorylated (activates), GAS-REBP1 (activates), GAS-REBP3 (activates), GAS-REBP2 (activates), KLF4 (inhibits)
   CCK2R_GAS-REBPs_HDC PMID: 8928792,PMID: 8662934,PMID: 9142914,PMID: 9341140,PMID: 10409643PMID: 12372397 cell type: AGS-B Gastrin stimulates HDC expression via PKC mediated MAPK and AP-1 pathway. KLF4_HDC and SP1_HDC PMID: 14670968,PMID: 12372397 cell type: AGS-E KLF4 inhibits HDC promoter activity by competing with Sp1 at the upstream GC box
- COX2_rna: level 1 if csa34 = 1 or sa354 = 1; otherwise 0
   inputs: AP1 (FOS+JUN)_complex (activates), MEF2 (activates)
   CCK2R_MEF2_COX-2 PMID: 12239223 cell type: RIE CCK2R_COX-2 PMID: 12674216 cell type: KATO-III CCK2R_AP1_COX-2 PMID: 18395088 cell type: AGS-E
- IL8_rna: level 1 if csa33 = 1; otherwise 0
   inputs: NFKB1/RELA heterodimer_complex (activates)
   CCK2R_NFkB_IL-8 PMID: 18395088 cell type: AGS-E Gastrin regulates IL-8 gene transcription through NFkB.
- HuR: level 1 if sa724 = 1; otherwise 0
   inputs: HuR_rna (activates)
   CCK2R_p38MAPK_HuR PMID: 18395088 cell type: AGS-E
- HuR_rna: level 1 if sa227 = 1; otherwise 0
   inputs: p38MAPK_phosphorylated_phosphorylated (activates)
   CCK2R_p38MAPK_HuR PMID: 18395088 cell type: AGS-E
- COX2: level 1 if csa61 = 1; otherwise 0
   inputs: HuR-COX2_complex (activates)
   PMID: 18395088
- HuR_phosphorylated_phosphorylated: level 1 if sa723 = 1 and sa17 = 1; otherwise 0
   inputs: HuR (activates), PKC_alpha_ (activates)
   PMID: 18395088 PMID: 17392515
- IL8: level 1 if csa62 = 1; otherwise 0
   inputs: HuR-IL8_complex (activates)
   PMID: 18395088
- NR4A1_rna: level 1 if sa738 = 0; otherwise 0
   inputs: HDAC7 (inhibits)
   CCK2R_HDAC7_Nurr77 PMID: 17962809 Cell Type: AGSB Active PKD2 phosphorylates HDAC7 at Ser181, this makes translocation of HDAC7 from nucleus to cytoplasm and derepression of HDAC7 target genes such as Nurr77.
- PRKD2_phosphorylated_phosphorylated_phosphorylated: level 1 if sa25 = 1 or sa3 = 1 or sa27 = 1; otherwise 0
   inputs: PKC_alpha__phosphorylated (activates), PKC_eta_ (activates), PKC_epsilon_ (activates)
   CCK2R_PKC_PKD2 PMID: 12058027 (AGS-cells) PKC-alpha, PKC-epsilon and PKC-eta activate PKD2 in response to gastrin. PMID: 11062248 (AGS-cells) Gatrin activates PKD2 via PKC and ser876 phopshorylation of PKD2 is important.
- PRKD2_phosphorylated_phosphorylated_phosphorylated_phosphorylated: level 1 if sa735 = 1 and sa737 = 1; otherwise 0
   inputs: PRKD2_phosphorylated_phosphorylated_phosphorylated (activates), CK1_delta_/_epsilon_ (activates)
   CCK2R_PKD2 PMID: 17962809 Cell Type: AGSB Phosphorylation at Ser244 is important for its nuclear accumulation.This phosphorylation and accumulation is triggered by CK-1
- HDAC7_phosphorylated: level 1 if sa738 = 1 and sa736 = 1; otherwise 0
   inputs: HDAC7 (activates), PRKD2_phosphorylated_phosphorylated_phosphorylated_phosphorylated (activates)
   Gastrin_PKD2_HDAC7 PMID: 17962809 Cell Type: AGSB Active PKD2 phosphorylates HDAC7 at Ser181, this makes translocation of HDAC7 from nucleus to cytoplasm
- CXCL1_rna: level 1 if csa33 = 1; otherwise 0
   inputs: NFKB1/RELA heterodimer_complex (activates)
   CCK2R_NFkB_CINC-1 PMID: 11518686 cell type:RGaR9
- SRF_phosphorylated_NUCLEUS: level 1 if sa329 = 1; otherwise 0
   inputs: RSK1/2_phosphorylated_phosphorylated_phosphorylated_phosphorylated_phosphorylated_phosphorylated (activates)
   CCK2R_SRF PMID: 12239223 cell type: RIE PMID: 7697796
- SRF_phosphorylated_NUCLEUS_1: level 1 if sa746 = 1; otherwise 0
   inputs: SRF_phosphorylated_NUCLEUS (activates)
   PMID: 7697796
- ATF2_phosphorylated_phosphorylated_CELL: level 1 if sa222 = 1 or sa227 = 1; otherwise 0
   inputs: MAPK8-10_phosphorylated_phosphorylated (activates), p38MAPK_phosphorylated_phosphorylated (activates)
   CCK2R_JNK/p38MAPK_ATF2 PMID: 12239223 cell type: RIE
- JUN_rna: level 1 if csa36 = 1; otherwise 0
   inputs: JUN+ATF2 _complex (activates)
   CCK2R_AP-1_c-Jun PMID: 12239223 cell type: RIE
- GCG_rna: level 1 if sa336 = 1; otherwise 0
   inputs: EGR1_phosphorylated (activates)
   CCK2R_EGR-1_Glucagon PMID: 15611055 cell type: InR1G9 Gastrin stimulates transactivation of gucagon promoter by egr1 via MAPK pathway.
- ACAT1_rna: level 1 if sa326 = 1; otherwise 0
   inputs: MAPK1/3_phosphorylated_phosphorylated_NUCLEUS (activates)
   CCK2R_ERK1/2_ACAT PMID: 19502590 cell type: NIH-3T3
- CETP: level 1 if sa763 = 1 and sa762 = 1; otherwise 0
   inputs: CETP (activates), ACAT1_rna (activates)
   CCK2R_ACAT_CE PMID: 19502590 cell type: NIH-3T3
- Cell growth_br_ and proliferation_phenotype: level 1 if sa763 = 1 or sa710 = 1; otherwise 0
   inputs: CETP (activates), CCND1_rna (activates)
- Inflammatory_br_ response_phenotype: level 1 if sa390 = 1 or sa728 = 1 or sa726 = 1; otherwise 0
   inputs: PAI2_rna (activates), IL8 (activates), COX2 (activates)
- Progastrin_br_@Golgi_sulfated: level 1 if sa76 = 1 and sa81 = 1; otherwise 0
   inputs: Progastrin_br_@ER - Golgi (activates), Carboxypeptidase E (activates)
- PPAR_gamma__phosphorylated: level 1 if sa217 = 1; otherwise 0
   inputs: MAPK1/3_phosphorylated_phosphorylated_CELL (activates)
   CCK2R_ERK1/2_PPAR-gamma1 PMID: 16574647 cell type: DLD-1 Gastrin stimulate phosphorylation of PPAR-gamma at ser84 and further proteosomal degradation via ERK1/2 and EGFR transactivation. PPARgamma has growth suppressor activity and its degradation increases gastrin stimulated growth function.
- ODC1: level 1 if sa167 = 1; otherwise 0
   inputs: EIF4E (activates)
   CCK2R_4E-BP_ODC PMID: 9619831 cell type: AR42J Gastrin leads to phosphorylation of EIF-4BP and activate EIF-4E which is also involved in increased expression of ODC at translational level. ODC seems to be target of EIF-4E. Experiment supported by rapamycin inhibition.
- CCK_sulfated_sulfated_sulfated_default_compartment: level 1 if sa506 = 1 or sa507 = 1 or sa512 = 1 or sa514 = 1 or sa513 = 1 or sa503 = 1 and sa504 = 1 or sa789 = 1; otherwise 0
   inputs: CCK-83 (activates), CCK-58 (activates), CCK-33 (activates), CCK-22 (activates), CCK-8 (activates), CCK-G_sulfated_sulfated_sulfated (activates), Amidating enzyme (activates), CCK_sulfated_sulfated_sulfated_default_compartment (activates)
   PMID: 12479974
- MOB1_rna: level 1 if csa33 = 1; otherwise 0
   inputs: NFKB1/RELA heterodimer_complex (activates)
   CCK1R_NF-kB_MOB-1 PMID: 10666030 Cell type: Male Wistar rats Supraphysiological levels of CCK PMID: 10409110 cell type: Rat pancreatic acinar cells
- CALCA_rna: level 1 if csa33 = 1; otherwise 0
   inputs: NFKB1/RELA heterodimer_complex (activates)
   CCK1R_NF-kB_KC PMID: 20671197 Cell type: Mouse pancreatic acinar cells
- CXCL2_rna: level 1 if csa33 = 1 or csa34 = 1; otherwise 0
   inputs: NFKB1/RELA heterodimer_complex (activates), AP1 (FOS+JUN)_complex (activates)
   CCK1R_NFkB_MIP-2 PMID: 20671197 Cell type: Mouse pancreatic acinar cells.
- TAC1_rna: level 1 if csa33 = 1 or csa34 = 1; otherwise 0
   inputs: NFKB1/RELA heterodimer_complex (activates), AP1 (FOS+JUN)_complex (activates)
   PMID: 20007404
- TACR1_rna: level 1 if csa33 = 1 or csa34 = 1; otherwise 0
   inputs: NFKB1/RELA heterodimer_complex (activates), AP1 (FOS+JUN)_complex (activates)
   PMID: 20007404
- RYR1/2/3: level 1 if (sa632 = 1 or sa2 = 1 or sa845 = 1 or sa846 = 1) and sa813 = 1 and sa828 = 0; otherwise 0
   inputs: RYR1/2/3 (activates), cADPR_simple_molecule (activates), AA_simple_molecule (inhibits), Ca^_2+_endsuper__ion (activates), Caffeine_drug (activates), FK506_drug (activates)
   CCK1R_AA_CICR PMID: 11279177 Cell type: Pancreatic acinar cells from mouse. Caffeine_RyR PMID: 2008014, 10590314 Cell type: Pancreatic acinar cells from rat. cADPR_RyR AND Ca2+_RyR (CICR) PMID: 21786193 FK506 - RyR PMID: 16786171 Cell type: Rat pancreatic acinar cells.
- IRS1_phosphorylated_CELL_1: level 1 if sa154 = 1; otherwise 0
   inputs: IRS1_phosphorylated_CELL (activates)
- TRAF6: level 1 if sa22 = 1; otherwise 0
   inputs: CCK2R_phosphorylated_phosphorylated_phosphorylated_phosphorylated_phosphorylated_phosphorylated_phosphorylated_phosphorylated_phosphorylated_phosphorylated_phosphorylated_phosphorylated (activates)
- FOS_rna: level 1 if (sa747 = 1 or sa332 = 1 or sa334 = 1 or sa133 = 1 or sa920 = 1) and sa441 = 0; otherwise 0
   inputs: SRF_phosphorylated_NUCLEUS_1 (activates), CREB1_phosphorylated (activates), ELK1_phosphorylated (activates), RHOA-GTP (activates), ICER (inhibits), SAP1 (activates)
   CCK2R_MAPK_c-Fos PMID: 10362639 cell type: AR42J CCK2R_ELK-1/Sap1a/RhoA_c-Fos PMID: 9950815 cell type: AR42J Gastrin induced transcriptional activity of Sap1a and ELK-1 via PKC and MAPK.Gastrin activates c-Fos SRE by two mechanism, one by activation of Sap1a and Elk-1 which binds to SRE and other via RhoA which binds to CArG box of SRE. CCK2R_ELK-1_c-Fos PMID: 12239223 cell type: RIE CCK2R_ICER_c-Fos PMID: 17185632 cell type: AR42J
- MCL1_rna: level 1 if sa747 = 1 or sa334 = 1; otherwise 0
   inputs: SRF_phosphorylated_NUCLEUS_1 (activates), ELK1_phosphorylated (activates)
   CCK2R_ERK1/2_Mcl-1 PMID: 18719002 cell type: AGS-G PMID: 9880563
- PLA2_phosphorylated_phosphorylated_CELL: level 1 if sa22 = 1; otherwise 0
   inputs: CCK2R_phosphorylated_phosphorylated_phosphorylated_phosphorylated_phosphorylated_phosphorylated_phosphorylated_phosphorylated_phosphorylated_phosphorylated_phosphorylated_phosphorylated (activates)
   CCK2R_PLA2 PMID: 9462714 cell type: AR42J PMID: 10080535
- PLA2_phosphorylated_phosphorylated_CELL_1: level 1 if sa825 = 1 and csa63 = 1; otherwise 0
   inputs: PLA2_phosphorylated_phosphorylated_CELL (activates), G_beta_gamma__complex (activates)
   CCK2R_PLA2 transport PMID: 9462714 cell type: AR42J PMID: 10080535 CCK1R_Gb_PLA2 PMID: 8760101 PMID: 7540841 PMID: 7573455 PMID: 10441493 Cell type: Pancreatic acinar cells from rat and mouse
- AA_simple_molecule: level 1 if sa998 = 1 and sa827 = 1; otherwise 0
   inputs: Phospholipid_simple_molecule (activates), PLA2_phosphorylated_phosphorylated_CELL_1 (activates)
   CCK2R_PLA2_AA PMID: 9462714 cell type: AR42J PMID: 10080535 CCK1R_Gb_PLA2 PMID: 8760101 PMID: 7540841 PMID: 7573455 PMID: 10441493 Cell type: Pancreatic acinar cells from rat and mouse.
- PKA-C_alpha_/_beta_/_gamma__CELL: level 1 if csa65 = 1 and sa472 = 1 or csa66 = 1 and sa472 = 1; otherwise 0
   inputs: PKA Holoenzyme I_complex (activates), cAMP_simple_molecule (activates), PKA Holoenzyme II_complex (activates)
- PKA-C_alpha_/_beta_/_gamma__NUCLEUS: level 1 if sa835 = 1; otherwise 0
   inputs: PKA-C_alpha_/_beta_/_gamma__CELL (activates)
   CCK1R_PKA-C-cytoplasm_PKA-C-nucleus PMID: 7935349 Cell type: Wistar rat thyroid follicular cells.
- BCL2L1_Mitochondria: level 1 if sa138 = 1 or sa897 = 1; otherwise 0
   inputs: ROCK1_phosphorylated_phosphorylated (activates), BCL2L1_CELL (activates)
   gastrin_Rho_ROCK_Bcl-xl PMID: 17936584 cell type:IMGE-5 Gamide and Ggly regulate the expression of Bcl-2-like proteins through a Rho-/ROCK-dependent pathway
- MCL1: level 1 if sa823 = 1; otherwise 0
   inputs: MCL1_rna (activates)
- Caspase-3: level 1 if sa142 = 1 and sa862 = 1; otherwise 0
   inputs: Pro-caspase-3 (activates), Cytochrome C_simple_molecule (activates)
   CCK2R_Caspase PMID: 18565785 PMID: 17936584 cell type:IMGE-5
- Cytochrome C_simple_molecule: level 1 if (sa143 = 1 or csa74 = 1 or csa69 = 1) and sa145 = 0 and sa897 = 0; otherwise 0
   inputs: BCL2_CELL (inhibits), BCL2L1_CELL (inhibits), BAX (activates), BAD/BCL2L1_br_heterodimer_complex_Mitochondria (activates), BAD/BCL2_br_heterodimer_complex_Mitochondria_1 (activates)
   Gastrin apoptosis PMID: 18565785 PMID: 17936584 cell type:IMGE-5 PMID: 15351698 cell type: AR42J Mcl-1 PMID: 15474972 PMID: 18719002
- CLU: level 1 if sa924 = 1; otherwise 0
   inputs: CLU_rna (activates)
   CCK2R_AP-1_Clu PMID: 21995960 cell type: AR42J
- Anti-apoptosis_phenotype: level 1 if sa867 = 1 or sa952 = 1 or sa951 = 1; otherwise 0
   inputs: CLU (activates), BIRC3_gene (activates), BIRC2_gene (activates)
- MAPKAP-K2_phosphorylated_phosphorylated_phosphorylated: level 1 if sa227 = 1; otherwise 0
   inputs: p38MAPK_phosphorylated_phosphorylated (activates)
   CCK1R_p38MAPK_MAPKAP-K2 PMID: 9727040 Cell type: Rat pancreatic acinar cells.
- HSP27_phosphorylated_phosphorylated_phosphorylated: level 1 if sa871 = 1; otherwise 0
   inputs: MAPKAP-K2_phosphorylated_phosphorylated_phosphorylated (activates)
   CCK1R_MAPKAP-K2_Hsp27 PMID: 9727040 Cell type: Rat pancreatic acinar cells.
- LYN: level 1 if sa889 = 1 and sa34 = 1; otherwise 0
   inputs: LYN (activates), Conventional_br_ PKC (activates)
   CCK1R_PKC_LYN PMID: 16713446 cell type: Rat pancreatic acinar cells
- BCL2L1_CELL: level 1 if csa75 = 1; otherwise 0
   inputs: BAD/BCL2L1_br_heterodimer_complex_Mitochondria_1 (activates)
   PMID: 10611223
- ITGB1_rna: level 1 if csa20 = 1; otherwise 0
   inputs: PI3K Class I_complex (activates)
   CCK2R_PI3K_Beta1-integrin PMID: 16547500 cell type: Panc1, ElasCCK2 mice Gastrin increases Beta1-integrin expression at mRNA and protein level.Possible pathway is via cSrc and PI3K. Beta1-integrin increase cell adhesion
- ITGB1: level 1 if sa906 = 1; otherwise 0
   inputs: ITGB1_rna (activates)
   CCK2R_PI3K_Beta1-integrin PMID: 16547500 cell type: Panc1, ElasCCK2 mice Gastrin increases Beta1-integrin expression at mRNA and protein level.Possible pathway is via cSrc and PI3K. Beta1-integrin increase cell adhesion
- Adhesion_phenotype: level 1 if sa907 = 1 or sa912 = 1; otherwise 0
   inputs: ITGB1 (activates), ITGAV (activates)
- ITGAV_rna: level 1 if csa20 = 1; otherwise 0
   inputs: PI3K Class I_complex (activates)
   CCK2R_PI3K_αv integrin PMID: 22110279 cell type: Panc1, ElasCCK2 mice
- ITGAV: level 1 if sa911 = 1; otherwise 0
   inputs: ITGAV_rna (activates)
   CCK2R_PI3K_αv integrin PMID: 22110279 cell type: Panc1, ElasCCK2 mice
- GAS-REBP1: level 1 if csa34 = 1; otherwise 0
   inputs: AP1 (FOS+JUN)_complex (activates)
   CCK2R_AP1_GAS-REBP1 PMID: 10409643 cell type: AGS-B gastrin activates human HDC promoter via binding of two nuclear proteins GAS-REBP1 (52Kda) and GAS-REBP2 (35KDa) to the GAS-RE1 and GAS-RE2 sequences in the HDC promoter respectively.
- GAS-REBP2: level 1 if csa34 = 1; otherwise 0
   inputs: AP1 (FOS+JUN)_complex (activates)
   CCK2R_AP1_GAS-REBP2 PMID: 10409643 cell type: AGS-B gastrin activates human HDC promoter via binding of two nuclear proteins GAS-REBP1 (52Kda) and GAS-REBP2 (35KDa) to the GAS-RE1 and GAS-RE2 sequences in the HDC promoter respectively.
- GAS-REBP3: level 1 if csa34 = 1; otherwise 0
   inputs: AP1 (FOS+JUN)_complex (activates)
   CCK2R_AP1_GAS-REBP3 PMID: 12372397 cell type: AGS-B Gastrin stimulates binding of GAS-REBP3 (110 Kda) to the GAS-RE3 sequences in human HDC promoter
- SAP1: level 1 if sa920 = 1 and sa326 = 1; otherwise 0
   inputs: SAP1 (activates), MAPK1/3_phosphorylated_phosphorylated_NUCLEUS (activates)
   CCK2R_MAPK_SAP1A PMID: 9950815 cell type: AR42J
- VMAT2: level 1 if sa422 = 1; otherwise 0
   inputs: VMAT2_rna (activates)
   CCK2R_SP1/CREB_VMAT2 PMID: 11459816 cell type: ECL-cells
- CLU_rna: level 1 if csa34 = 1; otherwise 0
   inputs: AP1 (FOS+JUN)_complex (activates)
   CCK2R_AP-1_Clu PMID: 21995960 cell type: AR42J and Rat (in vivo model)
- PAI1_rna: level 1 if sa326 = 1; otherwise 0
   inputs: MAPK1/3_phosphorylated_phosphorylated_NUCLEUS (activates)
   CCK2R_MAPK_PAI-1 PMID: 21193525 cell type: AGS-G Gastrin stimulates expression of PAI-1 through PKC and MAPK dependent pathway.
- IEX1_rna: level 1 if csa34 = 1; otherwise 0
   inputs: AP1 (FOS+JUN)_complex (activates)
   CCK2R_AP-1_IEX-1 PMID: 17704804 cell type: Colo320
- IEX1: level 1 if sa934 = 1; otherwise 0
   inputs: IEX1_rna (activates)
   CCK2R_AP-1_IEX-1 PMID: 17704804 cell type: Colo320
- Pi_ion_CELL: level 1 if csa63 = 1 and csa77 = 1 and sa777 = 1; otherwise 0
   inputs: G_beta_gamma__complex (activates), G_alpha_ _q complex_complex (activates), RGS2 (activates)
   CCK2R_RGS-2_G-alpha-q PMID: 19064631 Cell type:COS-7 RGS-2 regulates CCK2R signalling by binding to Gq and also increases GTP hydrolysis rate
- CCK_sulfated_sulfated_sulfated_Lysosome: level 1 if csa39 = 1; otherwise 0
   inputs: CCK-CCK1R_complex (activates)
   CCK1R_recycling PMID: 9169450 Cell type: HeLa, CHO, COS-1 CCK is degraded in lysosomes, CCK1R is recycled to the surface, with an average time of 60 min.
- p46 SHC1: level 1 if sa107 = 1; otherwise 0
   inputs: SHC1 (activates)
   PMID: 11607835 PMID: 8760305
- SRC_br_@G_alpha_q_phosphorylated_phosphorylated_phosphorylated: level 1 if sa95 = 1 and sa904 = 1; otherwise 0
   inputs: SRC_br_@G_alpha_q_phosphorylated_phosphorylated (activates), CSK (activates)
   CCK2R_c-SRC PMID: 10400698 cell type: CHO CSK inactivates gastrin dependent c-SRC kinase activity.
- BIRC2_gene: level 1 if csa33 = 1; otherwise 0
   inputs: NFKB1/RELA heterodimer_complex (activates)
   PMID: 17704804
- BIRC3_gene: level 1 if csa33 = 1; otherwise 0
   inputs: NFKB1/RELA heterodimer_complex (activates)
   PMID: 17704804
- MAPK1/3: level 1 if sa326 = 1 and sa955 = 1; otherwise 0
   inputs: MAPK1/3_phosphorylated_phosphorylated_NUCLEUS (activates), MKP (activates)
   PMID: 18039929 PMID: 12184814
- uPA_rna: level 1 if sa227 = 1; otherwise 0
   inputs: p38MAPK_phosphorylated_phosphorylated (activates)
   CCK2R_p38MAPK_u-PA PMID: 17575684 cell type: Colo320 Gastrin-gastrin receptor signal transduction pathway can induce u-PA expression in human colon cancer cells via activating the phosphorylation of p38 kinase
- uPA: level 1 if sa960 = 1; otherwise 0
   inputs: uPA_rna (activates)
   CCK2R_p38MAPK_u-PA PMID: 17575684 cell type: Colo320
- Pi_ion_CELL_1: level 1 if csa78 = 1 or (sa126 = 1 or sa777 = 1) and sa129 = 1 or (sa126 = 1 or sa847 = 1) and sa133 = 1 or sa135 = 1 and sa126 = 1; otherwise 0
   inputs: HRAS-GTP_complex (activates), RAC1-GTP (activates), GAP (activates), RGS2 (activates), RHOA-GTP (activates), ARHGAP4 (activates), CDC42-GTP (activates)
   CCK1R_RGS-2 PMID: 19940064 Cell type: Mouse pancreatic acinar cells. CCK1R_ARHGAP4_RhoA PMID: 19940064 Mouse pancreatic acinar cells.
- AKT1: level 1 if sa159 = 1; otherwise 0
   inputs: PI3,4,5-P3_simple_molecule (activates)
   12829245
- YES1_phosphorylated: level 1 if sa38 = 1; otherwise 0
   inputs: PKC (activates)
   CCK1R_YES PMID: 22617836 cell type: Rat pancreatic acinar cells PMID: 14634819
- CD38_Lysosome: level 1 if sa985 = 1 and sa449 = 1; otherwise 0
   inputs: CD38_Lysosome (activates), CCK1R (activates)
   CCK1R/CCK2R - CD38/ADP-ribosyl cyclase 1 AR42J and mice pancreatic acinar cells. PMID: 20870729: CD38 is identified as the probable ADP-ribosyl cyclase responsible for formation of NAADP from NADP, as CD38-/- pancreatic acinar cells from mice did not show NAADP synthesis in response to CCK. CCK1R - ADP ribosyl cyclase Rat pancreatic acinar cells. PMID: 12807891: cGMP does not activate ADP-ribosyl cyclase in other fractions than cytosol, so another mechanism must activate ADP ribosyl cyclase in endolysosomes. CCK-mediated mechanism of activation of CD38/ADP-ribosyl cyclase in endosome/lysosomes
- MAPK7_phosphorylated_phosphorylated_CELL: level 1 if sa229 = 1; otherwise 0
   inputs: MAP2K5 (activates)
   CCK2R_MEK5_ERK5 PMID: 12239223 cell type: RIE-cells
- MAPK7_phosphorylated_phosphorylated_NUCLEUS: level 1 if sa988 = 1; otherwise 0
   inputs: MAPK7_phosphorylated_phosphorylated_CELL (activates)
- Gastric mucosa_br_ differentiation_phenotype: level 1 if sa418 = 1 or sa420 = 1 or sa923 = 1 or sa424 = 1 or sa718 = 1 or sa992 = 1; otherwise 0
   inputs: TFF1_rna (activates), TFF2_rna (activates), VMAT2 (activates), CHGA_rna (activates), HDC_rna (activates), REG1A_rna (activates)
- REG1A_rna: level 1 if sa346 = 1 or sa133 = 1 or sa345 = 1; otherwise 0
   inputs: SP1_phosphorylated (activates), RHOA-GTP (activates), SP3 (activates)
   CCK2R_Sp1/Sp3_Reg1 PMID: 15109306 cell type: AGS-G Gastrin stimulates PKC dependent activation of Reg1 via Sp1 and Sp3 TF.However, PKC independent mechanism seems to be via RhoA but exact mechanism of the activation has not been reported. PMID: 17463184
- FOXO1_phosphorylated_phosphorylated_phosphorylated: level 1 if csa21 = 1; otherwise 0
   inputs: AKT1-PIP3_complex_CELL (activates)
   CCK2R_AKT_FOXO1 PMID: 15351698 cell type: AR42J
- FOXO3_phosphorylated_phosphorylated_phosphorylated: level 1 if csa21 = 1; otherwise 0
   inputs: AKT1-PIP3_complex_CELL (activates)
   CCK2R_AKT_FOXO3 PMID: 15351698 cell type: AR42J
- Regeneration_br_hypoplasia_phenotype: level 1 if sa625 = 1; otherwise 0
   inputs: NO_simple_molecule (activates)
- CaMKIV_phosphorylated: level 1 if csa84 = 1 or sa1005 = 1; otherwise 0
   inputs: Ca_CaM_complex_CELL (activates), CaMKK (activates)
   CCK1R_Ca2+_CaM_CaMKIV PMID: 10838169, 10535305 Cell type: Rat pancreatic acinar cells. Ca2+ influx is not fully required for CaMKIV activity
- NFAT1_phosphorylated: level 1 if sa1013 = 1; otherwise 0
   inputs: NFAT1_CELL (activates)
- NFAT1_CELL: level 1 if sa1012 = 1 and csa85 = 1; otherwise 0
   inputs: NFAT1_phosphorylated (activates), Ca_CaM_complex_CELL_1 (activates)
   CCK1R_Calcineurin_NFAT1 PMID: 17978097 Cell type: AR42J, pancreatic acinar cells. NFATc1-c3 are expressed in both pancreatic acinar cells and AR42J, NFATc4 is weakly expressed in isolated cells. CCK1R activation causes increased nuclear occupancy of NFAT, in a calcineurin-dependent manner.
- NFAT1_NUCLEUS: level 1 if sa1013 = 1; otherwise 0
   inputs: NFAT1_CELL (activates)
   CCK1R_Calcineurin_NFAT1 PMID: 17978097 Cell type: AR42J, pancreatic acinar cells. NFATc1-c3 are expressed in both pancreatic acinar cells and AR42J, NFATc4 is weakly expressed in isolated cells. CCK1R activation causes increased nuclear occupancy of NFAT, in a calcineurin-dependent manner.
- Pancreatic enzyme secretion_phenotype: level 1 if sa1007 = 1; otherwise 0
   inputs: CaMKIV_phosphorylated (activates)